# References for The Arsenite-Antimonite (ArsB) Efflux Family (TC 2.A.45)

Bellono, N.W., I.E. Escobar, A.J. Lefkovith, M.S. Marks, and E. Oancea. (2014). An intracellular anion channel critical for pigmentation. Elife 3: e04543.
Bruhn, D.F., J. Li, S. Silver, F. Roberto and B.P. Rosen (1996). The arsenical resistance operon of IncN plasmid R46. FEMS Microbiol. Lett. 139: 149-153.
Kuroda, M., S. Dey, O.I. Sanders and B.P. Rosen (1997). Alternate energy coupling of ArsB, the membrane subunit of the Ars anion-translocating ATPase. J. Biol. Chem. 272: 326-331.
Lee, S.-T., R.D. Nicholls, M.T.C. Jong, K. Fukai and R.A. Spritz (1995). Organization and sequence of the human P gene and identification of a new family of transport proteins. Genomics 26: 354-363.
Ma J.F., N. Yamaji, N. Mitani, K. Tamai, S. Konishi, T. Fujiwara, M. Katsuhara, M. Yano. (2007a). An efflux transporter of silicon in rice. Nature. 448: 209-212.
Ma, J.F., N. Yamaji, K. Tamai, and N. Mitani. (2007b). Genotypic difference in silicon uptake and expression of silicon transporter genes in rice. Plant Physiol. 145: 919-924.
Meng, Y.-L., Z. Liu, and B.P. Rosen. (2004). As(III) and Sb(III) uptake by GlpF and efflux by ArsB in Escherichia coli. J. Biol. Chem. 279: 18334-18341.
Murat, D., A. Quinlan, H. Vali, and A. Komeili. (2010). Comprehensive genetic dissection of the magnetosome gene island reveals the step-wise assembly of a prokaryotic organelle. Proc. Natl. Acad. Sci. USA 107: 5593-5598.
Panchal, P., C. Bhatia, Y. Chen, M. Sharma, J. Bhadouria, L. Verma, K. Maurya, A.J. Miller, and J. Giri. (2023). A citrate efflux transporter important for manganese distribution and phosphorus uptake in rice. Plant J. [Epub: Ahead of Print]
Prakash, S., G. Cooper, S. Singhi, and M.H. Saier, Jr. (2003). The ion transporter superfamily. Biochim. Biophys. Acta 1618: 79-92.
Rabus, R., D.L. Jack, D.J. Kelly and M.H. Saier, Jr. (1999). TRAP transporters: an ancient family of extracytoplasmic solute-receptor-dependent secondary active transporters. Microbiology 145: 3431-3445.
Rensing, C., M. Ghosh and B.P. Rosen (1999). Families of soft-metal-ion transporting ATPase. J. Bacteriol. 181: 5891-5897.
Rosen, B.R. (1996). Bacterial resistance to heavy metals and metalloids. JBIC 1: 273-277.
Silver, S., G. Ji, S. Bröer, S. Dey, D. Dou and B.P. Rosen (1993). Orphan enzyme or patriarch of a new tribe: The arsenic resistance ATPase of bacterial plasmids. Mol. Microbiol. 8: 637-642.
Uebe, R. and D. Schüler. (2016). Magnetosome biogenesis in magnetotactic bacteria. Nat. Rev. Microbiol. 14: 621-637.
Walmsley, A.R., T. Zhou, M.I. Borges-Walmsley and B.P. Rosen (2001). A kinetic model for the action of a resistance efflux pump. J. Biol. Chem. 276: 6378-6391.
Wiriyasermkul, P., S. Moriyama, and S. Nagamori. (2020). Membrane transport proteins in melanosomes: Regulation of ions for pigmentation. Biochim. Biophys. Acta. Biomembr 1862: 183318.
Xu, C., T. Zhou, M. Kuroda and B.P. Rosen (1998). Metalloid resistance mechanisms in prokaryotes. J. Biochem. 123: 16-23.